MNXR180598: cytochrome b6/f complex

Reaction: 2 Plastocyanin(Cu+) (MNXM145921) + Plastoquinone-1 (MNXM723084) = 2 Plastocyanin(Cu2+) (MNXM145922) + plastoquinol-1 (MNXM77048)
Not balanced or not checked.

The same reaction in each source database:
- ModelSEED rxn34200 (cytochrome b6/f complex; R_CBFC): Plastoquinol + 2 Plastocyanin(Cu2+) = 2 H+ + Plastoquinone + 2 Plastocyanin(Cu+)
